Pathway: tRNA modification
Organism: Brucella canis (strain ATCC 23365 / NCTC 10854 / RM-666)

Class: tRNA modification

Member: tRNA-cytidine(32) 2-sulfurtransferase, gene ttcA (BCAN_A0846), UniProt A9MAK8, EC 2.8.1.-
  cytidine(32) in tRNA + S-sulfanyl-L-cysteinyl-[cysteine desulfurase] + AH2 + ATP => 2-thiocytidine(32) in tRNA + L-cysteinyl-[cysteine desulfurase] + A + AMP + diphosphate + H(+) [RHEA:57048]
  Cofactors: Mg(2+), [4Fe-4S] cluster
  Location: Cytoplasm
  Evidence for the pathway: by sequence model
